Organism: Homo sapiens
Source: HPMR, functional category of intercellular communication
Parent category: receptor

Members (3):
1. NECTIN1, NECTIN2, NECTIN4

Category: nectin immune cell